pyruvate decarboxylation to acetyl CoA I (MetaCyc pathway; reactions matched in BKMS-react)

- dihydrolipoyl dehydrogenase (EC 1.8.1.4) [Homo sapiens DLD; Mus musculus Dld; Saccharomyces cerevisiae S288C LPD1; Escherichia coli K-12 lpdA; Arabidopsis thaliana LPD1, LPD2; Bacillus subtilis subsp. subtilis str. 168 pdhD, bfmBC, acoL]: [pyruvate dehydrogenase E2 protein] N6-dihydrolipoyl-L-lysine + NAD+ = [pyruvate dehydrogenase E2 protein] N6-lipoyl-L-lysine + NADH + H+
   note: A flavoprotein (FAD). A component of the multienzyme 2-oxo-acid dehydrogenase complexes. In the pyruvate dehydrogenase complex, it binds to the core of |FRAME: RXN0-1133 "EC 2.3.1.12, dihydrolipoyllysine-residue acetyltransferase"|, and catalyses oxidation of its dihydrolipoyl groups. It plays a similar role in the oxoglutarate and 3-methyl-2-oxobutanoate dehydrogenase complexes. Another substrate is the dihydrolipoyl group in the H-protein of the glycine-cleavage system (click here for diagram), in which it acts, together with |FRAME: GCVP-RXN "EC 1.4.4.2, glycine dehydrogenase (decarboxylating)"|, and |FRAME: GCVT-RXN "EC 2.1.2.10, aminomethyltransferase"|, to break down glycine. It can also use free dihydrolipoate, dihydrolipoamide or dihydrolipoyllysine as substrate. This enzyme was first shown to catalyse the oxidation of NADH by methylene blue; this activity was called diaphorase. The glycine cleavage system is composed of four components that only loosely associate: the P protein (|FRAME: GCVP-RXN "EC 1.4.4.2"|), the T protein (|FRAME: GCVT-RXN "EC 2.1.2.10"|), the L protein (|FRAME: 1.8.1.4-RXN "EC 1.8.1.4"|) and the lipoyl-bearing H protein |CITS: [15642479]|.; natural substrates, protein
   ids: MetaCyc RXN0-1132
- dihydrolipoyllysine-residue acetyltransferase (EC 2.3.1.12) [Homo sapiens DLAT; Mus musculus Dlat; Saccharomyces cerevisiae S288C LAT1; Escherichia coli K-12 aceF; Arabidopsis thaliana LTA3, At3g13930, At1g54220, LTA2, EMB3003; Bacillus subtilis subsp. subtilis str. 168 acoC, pdhC]: acetyl-CoA + [pyruvate dehydrogenase E2 protein] N6-dihydrolipoyl-L-lysine = coenzyme A + [pyruvate dehydrogenase E2 protein] N6-S-acetyldihydrolipoyl-L-lysine
   note: natural substrates, protein
   ids: MetaCyc RXN0-1133
- pyruvate dehydrogenase (acetyl-transferring) (EC 1.2.4.1) [Homo sapiens PDHA2, PDHA1, PDHB; Mus musculus Pdha2, Pdha1, Pdhb; Saccharomyces cerevisiae S288C PDA1, PDB1; Escherichia coli K-12 aceE; Arabidopsis thaliana E1 ALPHA, IAR4, PDH-E1 ALPHA, PDH2, PDH-E1 BETA, E1-BETA-2; Bacillus subtilis subsp. subtilis str. 168 pdhA, pdhB]: pyruvate + [pyruvate dehydrogenase E2 protein] N6-lipoyl-L-lysine + H+ = [pyruvate dehydrogenase E2 protein] N6-S-acetyldihydrolipoyl-L-lysine + CO2
   note: natural substrates, protein
   ids: MetaCyc RXN0-1134
Gene names in square brackets are Swiss-Prot proteins with that EC number.